Left side:
- 25-hydroxyvitamin D2: CHEBI:86319; formula C28H44O2, charge 0; SMILES C=C1CC[C@H](O)C/C1=C/C=C1\CCC[C@]2(C)[C@@H]([C@H](C)/C=C/[C@H](C)C(C)(C)O)CC[C@@H]12
- O2 [dioxygen]: CHEBI:15379; formula O2, charge 0; SMILES O=O
- 2 x reduced [adrenodoxin]: GENERIC:9998; reactive part [2Fe-2S](1+) (CHEBI:33738)
- 2 x H(+) [hydron]: CHEBI:15378; formula H, charge 1; SMILES [H+]
Right side:
- 1alpha,25-dihydroxyvitamin D2 [1α,25-dihydroxyvitamin D2]: CHEBI:86320; formula C28H44O3, charge 0; SMILES C=C1/C(=C\C=C2/CCC[C@]3(C)[C@@H]([C@H](C)/C=C/[C@H](C)C(C)(C)O)CC[C@@H]23)C[C@@H](O)C[C@@H]1O
- H2O [water]: CHEBI:15377; formula H2O, charge 0; SMILES O
- 2 x oxidized [adrenodoxin]: GENERIC:9999; reactive part [2Fe-2S](2+) (CHEBI:33737)
Reaction SMILES (left to right): [H][C@@]12CC[C@]([H])([C@H](C)/C=C/[C@H](C)C(C)(C)O)[C@@]1(C)CCC/C2=C\C=C1\C[C@@H](O)CCC1=C.S1[Fe]S[Fe+]1.S1[Fe]S[Fe+]1.O=O.[H+].[H+]>>[H][C@@]12CC[C@]([H])([C@H](C)/C=C/[C@H](C)C(C)(C)O)[C@@]1(C)CCC/C2=C\C=C1\C[C@@H](O)C[C@H](O)C1=C.S1[Fe+]S[Fe+]1.S1[Fe+]S[Fe+]1.[H]O[H]
Status: approved, chemically balanced.

Enzymes curated in Swiss-Prot (2 proteins, 2 organisms):
- Homo sapiens (Human): CYP27B1, 25-hydroxyvitamin D-1 alpha hydroxylase, mitochondrial (O15528; physiological direction left-to-right; experimental; PMID:22862690)
- Mus musculus (Mouse): Cyp27b1, 25-hydroxyvitamin D-1 alpha hydroxylase, mitochondrial (O35084; physiological direction left-to-right; by similarity)

Literature: PMID:22862690

These participants make up RHEA:49048: 25-hydroxyvitamin D2 + 2 reduced [adrenodoxin] + O2 + 2 H(+) = 1alpha,25-dihydroxyvitamin D2 + 2 oxidized [adrenodoxin] + H2O
